Organism: Homo sapiens
Source: UniProt tissue, tissue

Members (2):
1. KRT31, KRT81

Category: Keratinocytes of the hair cortex